Curated chemical-gene interactions, Comparative Toxicogenomics Database
Organism: Danio rerio

Interactions in context:
- [the compound results in increased abundance of Chromium] which results in increased expression of CYP27A1 mRNA (PMID 36727205)
- [the compound results in increased abundance of Chromium] which results in increased expression of CYP7A1 mRNA (PMID 36727205)

Effects on cell and tissue processes:
- [the compound results in increased abundance of Chromium] which affects bile acid metabolic process, in Embryo, Nonmammalian (PMID 36727205)
- [[the compound results in increased abundance of Chromium] which affects bile acid metabolic process] which results in decreased abundance of 7-ketolithocholic acid, in Embryo, Nonmammalian (PMID 36727205)
- [[the compound results in increased abundance of Chromium] which affects bile acid metabolic process] which results in decreased abundance of cholestenoic acid, in Embryo, Nonmammalian (PMID 36727205)
- [[the compound results in increased abundance of Chromium] which affects bile acid metabolic process] which results in decreased abundance of Cholic Acid, in Embryo, Nonmammalian (PMID 36727205)
- [[the compound results in increased abundance of Chromium] which affects bile acid metabolic process] which results in decreased abundance of isoursodeoxycholic acid, in Embryo, Nonmammalian (PMID 36727205)
- [[the compound results in increased abundance of Chromium] which affects bile acid metabolic process] which results in increased abundance of 3,7,12-trihydroxycholestan-26-al, in Embryo, Nonmammalian (PMID 36727205)
- [[the compound results in increased abundance of Chromium] which affects bile acid metabolic process] which results in increased abundance of 3,7-dihydroxy-5-cholestenoic acid, in Embryo, Nonmammalian (PMID 36727205)
- [[the compound results in increased abundance of Chromium] which affects bile acid metabolic process] which results in increased abundance of 7 alpha,26-dihydroxy-4-cholesten-3-one, in Embryo, Nonmammalian (PMID 36727205)
- [[the compound results in increased abundance of Chromium] which affects bile acid metabolic process] which results in increased abundance of 7 alpha-hydroxy-3-oxo-4-cholestenoic acid, in Embryo, Nonmammalian (PMID 36727205)
- [[the compound results in increased abundance of Chromium] which affects bile acid metabolic process] which results in increased abundance of 7 alpha-hydroxy-4-cholesten-3-one, in Embryo, Nonmammalian (PMID 36727205)
- [[the compound results in increased abundance of Chromium] which affects bile acid metabolic process] which results in increased abundance of Taurine, in Embryo, Nonmammalian (PMID 36727205)
- [[the compound results in increased abundance of Chromium] which affects bile acid metabolic process] which results in increased abundance of Taurocholic Acid, in Embryo, Nonmammalian (PMID 36727205)
- [[the compound results in increased abundance of Chromium] which affects bile acid metabolic process] which results in increased abundance of Taurodeoxycholic Acid, in Embryo, Nonmammalian (PMID 36727205)
- [the compound results in increased abundance of Chromium] which affects cholesterol metabolic process, in Embryo, Nonmammalian (PMID 36727205)
- [[the compound results in increased abundance of Chromium] which affects cholesterol metabolic process] which results in decreased abundance of Cholesterol, in Embryo, Nonmammalian (PMID 36727205)
- [the compound results in increased abundance of Chromium] which affects lipid metabolic process, in Embryo, Nonmammalian (PMID 36727205)
- [[the compound results in increased abundance of Chromium] which affects lipid metabolic process] which results in decreased abundance of 15-deoxy-delta(12,14)-prostaglandin J2, in Embryo, Nonmammalian (PMID 36727205)
- [[the compound results in increased abundance of Chromium] which affects lipid metabolic process] which results in decreased abundance of 20-carboxyleukotriene B4, in Embryo, Nonmammalian (PMID 36727205)
- [[the compound results in increased abundance of Chromium] which affects lipid metabolic process] which results in decreased abundance of 5,12,20-trihydroxy-6,8,10,14-eicosatetraenoic acid, in Embryo, Nonmammalian (PMID 36727205)
- [[the compound results in increased abundance of Chromium] which affects lipid metabolic process] which results in decreased abundance of alpha-glycerophosphoric acid, in Embryo, Nonmammalian (PMID 36727205)
- [[the compound results in increased abundance of Chromium] which affects lipid metabolic process] which results in decreased abundance of Arachidonic Acid, in Embryo, Nonmammalian (PMID 36727205)
- [[the compound results in increased abundance of Chromium] which affects lipid metabolic process] which results in decreased abundance of Docosahexaenoic Acids, in Embryo, Nonmammalian (PMID 36727205)
- [[the compound results in increased abundance of Chromium] which affects lipid metabolic process] which results in decreased abundance of Eicosapentaenoic Acid, in Embryo, Nonmammalian (PMID 36727205)
- [[the compound results in increased abundance of Chromium] which affects lipid metabolic process] which results in decreased abundance of Leucovorin, in Embryo, Nonmammalian (PMID 36727205)
- [[the compound results in increased abundance of Chromium] which affects lipid metabolic process] which results in decreased abundance of Leukotriene A4, in Embryo, Nonmammalian (PMID 36727205)
- [[the compound results in increased abundance of Chromium] which affects lipid metabolic process] which results in decreased abundance of Palmitic Acid, in Embryo, Nonmammalian (PMID 36727205)
- [[the compound results in increased abundance of Chromium] which affects lipid metabolic process] which results in increased abundance of Acetylcholine, in Embryo, Nonmammalian (PMID 36727205)
- [[the compound results in increased abundance of Chromium] which affects lipid metabolic process] which results in increased abundance of Biliverdine, in Embryo, Nonmammalian (PMID 36727205)
- [[the compound results in increased abundance of Chromium] which affects lipid metabolic process] which results in increased abundance of cholesta-5,7,24-trien-3 beta-ol, in Embryo, Nonmammalian (PMID 36727205)
- [[the compound results in increased abundance of Chromium] which affects lipid metabolic process] which results in increased abundance of decanoic acid, in Embryo, Nonmammalian (PMID 36727205)
- [[the compound results in increased abundance of Chromium] which affects lipid metabolic process] which results in increased abundance of Ketoglutaric Acids, in Embryo, Nonmammalian (PMID 36727205)
- [[the compound results in increased abundance of Chromium] which affects lipid metabolic process] which results in increased abundance of Phosphorylcholine, in Embryo, Nonmammalian (PMID 36727205)
- [[the compound results in increased abundance of Chromium] which affects lipid metabolic process] which results in increased abundance of phosphorylethanolamine, in Embryo, Nonmammalian (PMID 36727205)
- [the compound results in increased abundance of Chromium] which affects locomotion involved in locomotory behavior, in Embryo, Nonmammalian (PMID 36727205)
- [the compound results in increased abundance of Chromium] which affects purine nucleoside metabolic process, in Embryo, Nonmammalian (PMID 36727205)
- [[the compound results in increased abundance of Chromium] which affects purine nucleoside metabolic process] which results in decreased abundance of Adenosine, in Embryo, Nonmammalian (PMID 36727205)
- [[the compound results in increased abundance of Chromium] which affects purine nucleoside metabolic process] which results in decreased abundance of Deoxyadenosines, in Embryo, Nonmammalian (PMID 36727205)
- [[the compound results in increased abundance of Chromium] which affects purine nucleoside metabolic process] which results in decreased abundance of deoxyinosine, in Embryo, Nonmammalian (PMID 36727205)
- [[the compound results in increased abundance of Chromium] which affects purine nucleoside metabolic process] which results in increased abundance of Inosine, in Embryo, Nonmammalian (PMID 36727205)
- [the compound results in increased abundance of Chromium] which affects purine nucleotide metabolic process, in Embryo, Nonmammalian (PMID 36727205)
- [[the compound results in increased abundance of Chromium] which affects purine nucleotide metabolic process] which results in decreased abundance of 2'-deoxy-5'-adenosine monophosphate, in Embryo, Nonmammalian (PMID 36727205)
- [[the compound results in increased abundance of Chromium] which affects purine nucleotide metabolic process] which results in increased abundance of Adenosine Monophosphate, in Embryo, Nonmammalian (PMID 36727205)
- [[the compound results in increased abundance of Chromium] which affects purine nucleotide metabolic process] which results in increased abundance of Guanosine Monophosphate, in Embryo, Nonmammalian (PMID 36727205)
- [[the compound results in increased abundance of Chromium] which affects purine nucleotide metabolic process] which results in increased abundance of Guanosine Triphosphate, in Embryo, Nonmammalian (PMID 36727205)
- [[the compound results in increased abundance of Chromium] which affects purine nucleotide metabolic process] which results in increased abundance of NADP, in Embryo, Nonmammalian (PMID 36727205)
- [the compound results in increased abundance of Chromium] which affects xanthine metabolic process, in Embryo, Nonmammalian (PMID 36727205)
- [[the compound results in increased abundance of Chromium] which affects xanthine metabolic process] which results in decreased abundance of xanthosine, in Embryo, Nonmammalian (PMID 36727205)

Compound: chromic chloride (MeSH C022990)
